MNXR206231: reaction in the MetaNetX namespace

Reaction: 1-Docosahexaenoylglycerophosphocholine (MNXM1560701) + R total 2 position (MNXM1563867) = Phosphatidylcholine (MNXM1564056) + H2O (WATER)
Not balanced or not checked.

The same reaction in each source database:
- VMH PCHOLDOC_HSPLA2: Water + Phosphatidylcholine => h + R total 2 position + 1-Docosahexaenoylglycerophosphocholine
